5-Methylcytosine
Rattus norvegicus, Comparative Toxicogenomics Database, MeSH D044503

Effects on cell and tissue processes:
- [Benzo(a)pyrene affects 5-methylcytosine metabolic process] which results in increased abundance of 5-Methylcytosine, in CA1 Region, Hippocampal, Pyramidal Cells (PMID 39967322)
- [Permethrin results in increased C-5 methylation of cytosine] which results in increased abundance of 5-Methylcytosine, in Corpus Striatum (PMID 31175960)
- [bisphenol A results in decreased DNA methylation on cytosine] which results in decreased abundance of 5-Methylcytosine, in Kidney, Epithelial Cells, Cell Line (PMID 32636712)
